4-aminobenzoate biosynthesis

Organism: Arabidopsis thaliana
Source: AraCyc 15.0

Reaction steps:
1. L-glutamine + chorismate => 4-amino-4-deoxychorismate + L-glutamate (EC 2.6.1.85; PABASYN-RXN)
   enzyme: aminodeoxychorismate synthase, encoded by ADCS (AT2G28880.1); evidence: experimental, PMID 20851095, 14745019
2. 4-amino-4-deoxychorismate => H+ + 4-aminobenzoate + pyruvate (EC 4.1.3.38; ADCLY-RXN)
   enzyme: aminodeoxychorismate lyase, encoded by ADCL (AT5G57850.1); located in chloroplast; evidence: experimental, PMID 15500462, 14745019, 20851095
   enzyme: aminodeoxychorismate lyase, encoded by AT3G54970.1; evidence: computational

Genes (3): emb1997, ADCL, AT3G54970

Identifier: PWY-6543
Synonyms: pABA biosynthesis; plastidial PABA biosynthesis; PABA biosynthesis in plastids; p-aminobenzoate biosynthesis
Pathway class: Folate Biosynthesis
Part of: superpathway of tetrahydrofolate biosynthesis
Linked pathways: 4-aminobenzoate -> tetrahydrofolate biosynthesis
Evidence: experimental
References: PMID 18757550

Summary:
4-Aminobenzoate is an important metabolic intermediate, leading to the biosynthesis of various products such as folates, ubiquinone (in eukaryotes), and various bacterial antibiotics (e.g.. candicidin).

4-Aminobenzoate is produced from chorismate in two steps. In the first step EC 2.6.1.85, aminodeoxychorismate synthase, synthesizes 4-amino-4-deoxychorismate from chorismate and L-glutamine. The enzyme is composed from two subunit, PabA and PabB (in some organisms they are fused together into a bifunctional protein). PabA functions as a glutaminase, but only when in complex with PabB. PabB is an aminodeoxychorismate synthase that utilizes chorismate, and the nacent ammonia derived from glutamine hydrolysis by PabA, as substrates. In the absence of PabA, PabB can utilize added ammonia (at a reduced rate) to aminate chorismate and produce 4-amino-4-deoxychorismate [PMID 1637823, 2251281].

In the second step EC 4.1.3.38, aminodeoxychorismate lyase (PabC), forms the final product. The reaction involves the elimination of pyruvate from 4-amino-4-deoxychorismate with concomitant aromatization of the cyclohexadiene ring. The enzyme is classified as an α,β-lyase of the fold-type IV family, and requires pyridoxal 5'-phosphate for activity [PMID 11011151].
